# carotenoid epsilon hydroxylase
KEGG ortholog K09837
Symbol: LUT1, CYP97C1
EC: 1.14.14.158

## Reactions catalysed
  Zeinoxanthin + [Reduced NADPH---hemoprotein reductase] + Oxygen <=> Lutein + [Oxidized NADPH---hemoprotein reductase] + H2O (R07531)
  alpha-Carotene + [Reduced NADPH---hemoprotein reductase] + Oxygen <=> alpha-Cryptoxanthin + [Oxidized NADPH---hemoprotein reductase] + H2O (R07850)

## Pathways
  Carotenoid biosynthesis (map00906)
  Metabolic pathways (map01100)
  Biosynthesis of secondary metabolites (map01110)

## Modules
  Lutein biosynthesis, plants, lycopene => lutein (M01040)

## Functional classification
  KEGG Orthology (KO) > Brite Hierarchies > Protein families: metabolism > Cytochrome P450
  Enzymes > 1. Oxidoreductases > 1.14  Acting on paired donors, with incorporation or reduction of molecular oxygen > 1.14.14  With reduced flavin or flavoprotein as one donor, and incorporation of one atom of oxygen into the other donor > 1.14.14.158  carotenoid epsilon hydroxylase
  Cytochrome P450 > Cytochrome P450, plant type > CYP97 family

## Genes in model organisms
  Arabidopsis thaliana (thale cress): LUT1
  Oryza sativa japonica (Japanese rice): 4349290

## References
  Tian L et al. The Arabidopsis LUT1 locus encodes a member of the cytochrome p450 family that is required for carotenoid epsilon-ring hydroxylation activity. Proc Natl Acad Sci U S A 101:402-7 (2004) doi:10.1073/pnas.2237237100
